Reaction: L-proline [side 1] + Na(+) [side 1] + chloride [side 1] = L-proline [side 2] + Na(+) [side 2] + chloride [side 2]
Mass and charge balanced. Transport between compartments.
Compounds:
- L-proline (MNXM114; chebi:60039), C5H9NO2, charge 0, SMILES O=C([O-])[C@@H]1CCC[NH2+]1
- Na(+) (MNXM27; chebi:29101), Na, charge 1, SMILES [Na+]
- chloride (MNXM735978; chebi:17996), Cl, charge -1, SMILES [Cl-]

The same reaction in each source database:
- BiGG: Chloride [cytosol] + Sodium [cytosol] + L-Proline [cytosol] = Chloride [extracellular] + Sodium [extracellular] + L-Proline [extracellular]
- VMH: Sodium [extracellular] + Chloride [extracellular] + L-proline [extracellular] => Sodium [cytosol] + Chloride [cytosol] + L-proline [cytosol]

Names: HMR 9617

Source identifiers: BiGG HMR_9617, VMH HMR_9617
MetaNetX MNXR158892
